ACVR1+BMPR2
Organism: Homo sapiens

Ligands in cell-cell communication lists:
- BMP5 (Bone morphogenetic protein 5): listed by CellChatDB (via LIANA), CellChatDB v2, CellPhoneDB (via LIANA), CellPhoneDB v5, Cellinker (via LIANA), ICELLNET (via LIANA), ICELLNET v2, LIANA consensus, OmniPath ligrecextra; BMP signalling; secreted signaling; KEGG: hsa04350; Signaling by BMP; ligand-receptor; Cytokine: TGF; stimulation; PMID 26893264, 22710174, 27481709, 27252362
- BMP6 (Bone morphogenetic protein 6): listed by CellChatDB (via LIANA), CellChatDB v2, CellPhoneDB (via LIANA), CellPhoneDB v5, Cellinker (via LIANA), ICELLNET (via LIANA), ICELLNET v2, LIANA consensus, OmniPath ligrecextra; BMP signalling; secreted signaling; KEGG: hsa04350; Signaling by BMP; ligand-receptor; Cytokine: TGF; stimulation; PMID 26893264, 22710174, 27481709, 27252362, 12297674
- BMP7 (Bone morphogenetic protein 7): listed by CellChatDB (via LIANA), CellChatDB v2, CellPhoneDB (via LIANA), CellPhoneDB v5, Cellinker (via LIANA), ICELLNET (via LIANA), ICELLNET v2, LIANA consensus, OmniPath ligrecextra; BMP signalling; secreted signaling; KEGG: hsa04350; Signaling by BMP; ligand-receptor; Cytokine: TGF; stimulation; PMID 26893264, 22710174, 27481709, 11282024, 8006002, 27252362, 12297674
- BMP8A (Bone morphogenetic protein 8A): listed by CellChatDB (via LIANA), CellChatDB v2, CellPhoneDB (via LIANA), CellPhoneDB v5, Cellinker (via LIANA), ICELLNET (via LIANA), ICELLNET v2, LIANA consensus, OmniPath ligrecextra; BMP signalling; secreted signaling; KEGG: hsa04350; Signaling by BMP; ligand-receptor; Cytokine: TGF; stimulation; PMID 26893264, 22710174, 27481709
- BMP8B (Bone morphogenetic protein 8B): listed by CellChatDB (via LIANA), CellChatDB v2, Cellinker (via LIANA), ICELLNET (via LIANA), ICELLNET v2, LIANA consensus; BMP signalling; secreted signaling; KEGG: hsa04350; Cytokine: TGF; PMID 26893264, 27481709
- BAMBI (BMP and activin membrane-bound inhibitor homolog): listed by OmniPath ligrecextra; inhibition